Pathway figure: Lactoferrin: A Nutraceutical with Activity against Colorectal Cancer
Paper: Lactoferrin: A Nutraceutical with Activity against Colorectal Cancer. Gerardo Ramírez-Rico, et al. Front Pharmacol. 2022;13:855852. PMC8899398, F3
Candidate Homo sapiens genes, from OCR of the figure and alias matching: BAX, APAF1, BID

Caption: Presumable mechanism of apoptosis by lactoferrin in intestinal tumor cells. Apoptosis pathway may be elicited by lactoferrin (Lf) after being internalized by intelectin (INTL) receptor expressed by intestinal epithelial cells. After translocation, Lf is targeted to nucleus where functions as trans-activator of p53 promotor via NFκB promotor activation. Lf induces the IKKα/β activation and concomitant phosphorylation and degradation of IκBα resulting in the release of NFκB (p50/p65) to nucleus. Activation of p53 gene induces the expression of pro-apoptotic proteins (Bax,Bak) while decreases the expression of anti-apoptotic proteins (Bcl-2). Extrinsic (E) apoptosis pathway relies on the ligation of surface molecules on target cells CD95 (Fas/Apo1) and/or TRAILR with their corresponding ligands on the cytotoxic cells CD95L and/or TRAIL respectively. Interaction ligand-receptor enables the conversion of inactive procaspase 8 in the active form as caspase 8. Caspase 8 forms a complex with caspase 10 that triggers sequentially the cascade of activation of caspase -3,-6 and -7 resulting in DNA fragmentation. Intrinsic (I) pathway collaborates in the apoptosis of tumor cells. In this route, caspase 8 and -10 split Bid into the active form tBid (truncated Bid) which in turn activates Bax and Bak. Both Bax and Bak facilitate the outcome of cytochrome C (cytC) from the mitochondrial intermembrane space to the cytosol. Once translocated to cytosol, cytC together with apaf1, form a protein complex called as apoptosome that activates procaspase 9 into caspase 9 that in turn elicits the activation of caspase -3, -6 and -7 resulting in DNA damage. Additionally, at subepithelial level (lamina propria), Lf may enhance apoptosis of tumor cells by eliciting the IFN-γ in macrophages that upmodulates the expression of TRAIL in cytotoxic cells.
